This figure demonstrates the integration of nitric oxide synthesised by exercise training and how it can feed the NO3−–NO2-–NO pathway (via inorganic nitrate ingestion)
Influence of exercise training on nitric oxide pathways and their physiological effects. Jonas Benjamim, et al. Redox Biol. 2026 Mar;90(NA). PMC12906213, F4

This figure demonstrates the integration of nitric oxide synthesised by exercise training and how it can feed the NO3−–NO2-–NO pathway (via inorganic nitrate ingestion). Figure created using BioRender.Legend: Nitric oxide is synthesised by nitric oxide synthase enzymes from the l-Arginine pathway and reduced to nitrate in systemic circulation. Nitrate returns to the oral cavity (saliva) using a co-transporter (sialin) and is partially reduced to nitrite by nitrate-reducing bacteria (oral microbiota). Nitrite is subsequently absorbed and converted back to bioactive nitric oxide by xanthine reductase (XOR) and deoxyhemoglobin (deoxyHb)or in the stomach, leading to NO derivatives (e.g., S-nitrosothiols) formation. Additionally, some of the reduced nitrate to nitrite is further reduced to ammonium (DNRA pathway), diverting substrates away from the nitrate–nitrite-nitric oxide pathway. Ultimately, endogenous and exogenous pathways contribute to nitric oxide production and its role in activating second messengers, which in turn lead to physiological effects. Nitric oxide is primarily oxidised to nitrite and nitrate in oxygen-rich environments such as arterial blood, where oxygen, oxyhemoglobin, oxymyoglobin, and reactive oxygen species (ROS) are abundant [43]. These ROS-driven reactions are not strictly required for NO oxidation but can markedly enhance NO loss under oxidative stress, linking redox imbalance to reduced NO bioavailability. Circulating NO3− is actively transported to the salivary glands via the sialin transporter and reduced to NO2− by oral nitrate-reducing bacteria. Swallowed NO2− can be protonated in the stomach to form nitrous acid (HNO2), which decomposes into bioactive NO and related nitrogen oxides (e.g., N2O3, NO2•, and S-nitrosothiols). In peripheral tissues and blood, NO2− is further reduced to NO under low-oxygen conditions by deoxyhemoglobin, xanthine oxidoreductase (XOR), or deoxymyoglobin
